Candidate Homo sapiens genes, from OCR of the figure and alias matching: DKK1, TNFSF11, TNFRSF11B

Caption: Mechanisms of myeloma-mediated bone destruction. The cartoon depicts a myeloma lesion and the events that occur, leading to formation of an osteolytic lesion. (1) Myeloma cells secrete DKK1 and FRP2 that inhibit Wnt pathway signaling, thus blocking osteoblastogenesis. (2) RANKL (blue triangles) expression on the surface of osteoblasts and bone marrow stromal cells is elevated, and expression of OPG (orange circles) is suppressed. In addition, OPG binds to syndecan-1 on the surface of myeloma cells and is internalized and degraded further shifting the balance toward osteoclastogenesis. (3) Myeloma cells express high levels of either cell surface or soluble RANKL. (4) The high levels of RANKL in the lesion lead to hyperstimulation of myeloid precursor differentiation into osteoclasts. Once mature, the osteoclasts degrade bone and release factors (green triangles) that stimulate myeloma growth. The net effect of these processes is extensive loss of bone at sites of myeloma foci leading to radiologically identifiable osteolytic lesions as shown in the X-ray on the right (arrow points to lesion).
Paper: Myeloma Bone Disease. Ralph D Sanderson, et al. J Bone Miner Res. 2009 Nov;24(11):1783-1788. PMC3276340, F1
Pathway figure: Mechanisms of myeloma-mediated bone destruction
